RegulatoryNetwork (SBML model, repository KoushikiDasgupta/Constraint-based-modelling-of-metabolic-regulatory-networks)

Compartments: cell; ext

Species
- RPO2: in cell; initial 0; levels 0-1
- R5a: in cell; initial 0; levels 0-1. STATE 0:[0.0,0.0] STATE 1:]0.0,+inf]
- Oxygen: in ext; initial 1; levels 0-1. STATE 0:[0.0,0.0] STATE 1:]0.0,+inf]
- Hext: in ext; initial 1; levels 0-1. STATE 0:[0.0,0.0] STATE 1:]0.0,+inf]
- R5b: in cell; initial 0; levels 0-1. STATE 0:[0,0] STATE 1:]0,+inf]
- Tc2: in cell; initial 0; levels 0-1. STATE 0:[0,0] STATE 1:]0,10.5]
- Carbon1: in ext; initial 0; levels 0-1. STATE 0:[0,0] STATE 1:]0,+inf]
- Rres: in cell; initial 0; levels 0-1. STATE 0:[0,0] STATE 1:]0,+inf]
- R2b: in cell; initial 0; levels 0-1. STATE 0:[0,0] STATE 1:]0,+inf]
- R2a: in cell; initial 0; levels 0-1. STATE 0:[0,0] STATE 1:]0,+inf]
- R8a: in cell; initial 0; levels 0-1. STATE 0:[0,0] STATE 1:]0,+inf]
- R7: in cell; initial 0; levels 0-1. STATE 0:[0,0] STATE 1:]0,+inf]
- RPb: in cell; initial 0; levels 0-1
- RPh: in cell; initial 0; levels 0-1
- RPcl: in cell; initial 0; levels 0-1

Logical rules
- RPO2: level 1 if Oxygen < 1; otherwise 0
   inputs: Oxygen (activates)
- R7: level 1 if RPb < 1; otherwise 0
   inputs: RPb (activates)
- R5b: level 1 if RPO2 >= 1; otherwise 0
   inputs: RPO2 (activates)
- Tc2: level 1 if RPcl < 1; otherwise 0
   inputs: RPcl (activates)
- R5a: level 1 if RPO2 < 1; otherwise 0
   inputs: RPO2 (activates)
- Rres: level 1 if RPO2 < 1; otherwise 0
   inputs: RPO2 (activates)
- R2a: level 1 if RPb < 1; otherwise 0
   inputs: RPb (activates)
- R8a: level 1 if RPh < 1; otherwise 0
   inputs: RPh (activates)
- RPb: level 1 if R2b >= 1; otherwise 0
   inputs: R2b (activates)
- RPh: level 1 if Hext = 1; level 0 if Hext = 0; otherwise 0
   inputs: Hext (activates)
- RPcl: level 1 if Carbon1 >= 1; otherwise 0
   inputs: Carbon1 (activates)